MNXR160328: Omega-6 desaturase (18:0/18:2(9Z,12Z)) (PC sn-2)

Reaction: Phosphatidylcholine(18:0/18:1(9Z)) (MNXM1093751) + 2 NADH (MNXM10) + 2 Ferricytochrome b5 (MNXM726596) + O2 (MNXM735438) = Phosphatidylcholine(18:0/18:2(9Z,12Z)) (MNXM1093752) + 2 Ferrocytochrome b5 (MNXM726614) + 2 NAD(+) (MNXM8) + 2 H2O (WATER)
Not balanced or not checked.

The same reaction in each source database:
- BiGG PCD12DS_STC_LNA_sn2_c (Omega-6 desaturase (18:0/18:2(9Z,12Z)) (PC sn-2)): 2 H2O H2O + 2 Nicotinamide adenine dinucleotide + 2 Ferrocytochrome b5 + Phosphatidylcholine(18:0/18:2(9Z,12Z)) = 2 Nicotinamide adenine dinucleotide - reduced + O2 O2 + 2 Ferricytochrome b5 + Phosphatidylcholine(18:0/18:1(9Z))
